RHEA:51136: (4Z,7Z,10Z,13Z,16Z,19Z)-docosahexaenoate + 2 O2 = (10,17S)-dihydroperoxy-(4Z,7Z,11Z,13Z,15E,19Z)-docosahexaenoate

Participants:
- (4Z,7Z,10Z,13Z,16Z,19Z)-docosahexaenoate: CHEBI:77016; formula C22H31O2, charge -1; SMILES CC/C=C\C/C=C\C/C=C\C/C=C\C/C=C\C/C=C\CCC(=O)[O-]
- 2 x O2 [dioxygen]: CHEBI:15379; formula O2, charge 0; SMILES O=O
- (10,17S)-dihydroperoxy-(4Z,7Z,11Z,13Z,15E,19Z)-docosahexaenoate [(4Z,7Z,11Z,13Z,15E,17S,19Z)-10,17-bis(hydroperoxy)docosahexaenoate]: CHEBI:133948; formula C22H31O6, charge -1; SMILES CC/C=C\C[C@@H](/C=C/C=C\C=C/C(C/C=C\C/C=C\CCC(=O)[O-])OO)OO
Reaction SMILES (left to right): CC/C=C\C/C=C\C/C=C\C/C=C\C/C=C\C/C=C\CCC(=O)[O-].O=O.O=O>>CC/C=C\C[C@@H](/C=C/C=C\C=C/C(C/C=C\C/C=C\CCC(=O)[O-])OO)OO
Status: approved, chemically balanced.

Literature: PMID:19324874
